Ortholog: 7-deoxyloganetin glucosyltransferase
KEGG ortholog K21374
Symbol: UGT85A23_24
EC: 2.4.1.324

## Reactions catalysed
* UDP-glucose + 7-Deoxyloganetin <=> UDP + Deoxyloganin (R10835)

## Pathways
* Monoterpenoid biosynthesis (map00902)
* Metabolic pathways (map01100)
* Biosynthesis of secondary metabolites (map01110)

## Functional classification
* KEGG Orthology (KO) > Brite Hierarchies > Protein families: metabolism > Glycosyltransferases
* Enzymes > 2. Transferases > 2.4  Glycosyltransferases > 2.4.1  Hexosyltransferases > 2.4.1.324  7-deoxyloganetin glucosyltransferase
* Glycosyltransferases > Others > Hydrophobic molecule

## Cross-references
* CAZy: GT1

## References
* Nagatoshi M et al. Iridoid-specific glucosyltransferase from Gardenia jasminoides. J Biol Chem 286:32866-74 (2011) doi:10.1074/jbc.M111.242586
* Asada K et al. A 7-deoxyloganetic acid glucosyltransferase contributes a key step in secologanin biosynthesis in Madagascar periwinkle. Plant Cell 25:4123-34 (2013) doi:10.1105/tpc.113.115154
